A schematic representation of IL-12 family cytokines and the corresponding receptors and JAK-STAT signaling pathways
Skewed Helper T-Cell Responses to IL-12 Family Cytokines Produced by Antigen-Presenting Cells and the Genetic Background in Behcet's Disease. Jun Shimizu, et al. Genet Res Int. 2013;2013:363859. PMC3892938, F2

A schematic representation of IL-12 family cytokines and the corresponding receptors and JAK-STAT signaling pathways []. IL-12, IL-23, IL-27, and IL-35 are heterodimeric and share the subunits. The 4 cytokines require each corresponding receptor which also shares components for the function. It is thought that the 4 cytokines have overlapping but distinct effect on T cells with corresponding Janus kinase (JAK)-STAT signaling pathway. The experimental data demonstrated a functional spectrum from proinflammatory to inhibitory in Th cell differentiation. IL-12 and IL-23 are produced by activated dendritic cells and macrophages and induce inflammation through Th1 and Th17 differentiation, respectively. IL-27 is secreted from antigen-presenting cells and produces IL-10 secreting Th cells. IL-35 is mainly produced by Treg cells, amplifies IL-35 producing Th cells, and induces T-cell arrest.

Candidate Homo sapiens genes, from OCR of the figure and alias matching: EBI3, IL12RB1, IL12RB2, IL23R, TYK2, JAK2, STAT3, STAT1, STAT4, IL10, IFNG
